EC 2.4.1.134: galactosylxylosylprotein 3-beta-galactosyltransferase

Reaction catalysed:
- 3-O-(beta-D-galactosyl-(1->4)-beta-D-xylosyl)-L-seryl-[protein] + UDP-alpha-D-galactose = 3-O-(beta-D-galactosyl-(1->3)-beta-D-galactosyl-(1->4)-beta-D-xylosyl)-L-seryl-[protein] + UDP + H(+)
Other names: galactosyltransferase II; uridine diphosphogalactose-galactosylxylose galactosyltransferase
Comments:
- Involved in the biosynthesis of the linkage region of glycosaminoglycan chains as part of proteoglycan biosynthesis (chondroitin, dermatan and heparan sulfates).
Class: Transferases (EC 2.-.-.-) > Glycosyltransferases (EC 2.4.-.-) > Hexosyltransferases (EC 2.4.1.-)
Rhea reactions: 3-O-(beta-D-galactosyl-(1->4)-beta-D-xylosyl)-L-seryl-[protein] + UDP-alpha-D-galactose = 3-O-(beta-D-galactosyl-(1->3)-beta-D-galactosyl-(1->4)-beta-D-xylosyl)-L-seryl-[protein] + UDP + H(+) (RHEA:11780)
Cofactors recorded on its proteins: Mn(2+) (3)
Pathways recorded on its proteins:
- Glycan metabolism; chondroitin sulfate biosynthesis (3)
- Glycan metabolism; heparan sulfate biosynthesis (3)

Swiss-Prot proteins (4 in 4 organisms):
- Caenorhabditis elegans: sqv-2 (Q9N491)
- Homo sapiens (Human): B3GALT6 (Q96L58)
- Mus musculus (Mouse): B3galt6 (Q91Z92)
- Schizosaccharomyces pombe (strain 972 / ATCC 24843) (Fission yeast): pvg3 (Q9USX0)
